Reaction class: C1a-C4a:*-O4a:C2c-C2c; C1a-C4a:*-O4a:C2c-C2c
KEGG reaction class RC02638 (atom-type changes at the reaction centre, the different atoms and the matched atoms)

## Substrate-product pairs
- 4,4'-Diapolycopene / 4,4'-Diapolycopenedial

## Reactions
- 4,4'-Diapolycopene + 4 Reduced acceptor + 4 Oxygen <=> 4,4'-Diapolycopenedial + 4 Acceptor + 6 H2O (R09671)

## Pathways
- Carotenoid biosynthesis (rn00906)
- Biosynthesis of secondary metabolites (rn01110)

## Orthologs
- diapolycopene oxygenase [EC:1.14.99.44] (K10210)
